Pathway figure: Schematic diagram of GAC biosynthesis
Paper: The molecular mechanism of N-acetylglucosamine side-chain attachment to the Lancefield group A carbohydrate in Streptococcus pyogenes. Jeffrey S. Rush, et al. J Biol Chem. 2017 Nov 24;292(47):19441-19457. PMC5702681, F9
Possible Homo sapiens genes, matched automatically to the figure's text: KLHDC2

Caption: Schematic diagram of GAC biosynthesis. GAC is anchored to peptidoglycan presumably via phosphodiester bond. GAC biosynthesis is initiated on the inner leaflet of the plasma membrane where GacO produces GlcNAc-P-P-Und, which serves as a membrane-anchored acceptor for polyrhamnose synthesis catalyzed by the GacB, GacC, GacF, and GacG rhamnosyltransferases. Following polymerization, polyrhamnose is transferred to the outer leaflet of the membrane presumably by the GacD/GacE ABC transporter. Also in the inner leaflet of the membrane, GacI aided by GacJ produces GlcNAc-P-Und, which then diffuses across the plasma membrane to the outer leaflet aided by GacK. Subsequently, GacL transfers GlcNAc to polyrhamnose using GlcNAc-P-Und as glycosyl donor. Finally, protein members of LytR-CpsA-Psr phosphotransferase family presumably attach GAC to peptidoglycan. Several details of this biosynthetic scheme are still speculative, and further research will be required to definitively confirm this hypothetical pathway, but the overall organization is consistent with other isoprenol-mediated capsular polysaccharide pathways.
